Curated chemical-gene interactions, Comparative Toxicogenomics Database
Organism: Rattus norvegicus

Interactions in context:
- AS3MT protein affects the metabolism of the compound (PMID 15606138)
- Glutathione affects the reaction [AS3MT protein affects the metabolism of the compound] (PMID 15606138)

Compound: dimethylarsine (MeSH C062856)
